Organism: Francisella philomiragia subsp. philomiragia (strain ATCC 25017 / CCUG 19701 / FSC 153 / O#319-036)

Member: Glycerol-3-phosphate dehydrogenase [NAD(P)+], gene gpsA (Fphi_0440), UniProt B0U030, EC 1.1.1.94
  dihydroxyacetone phosphate + NADH + H(+) => sn-glycerol 3-phosphate + NAD(+) [RHEA:11092]
  dihydroxyacetone phosphate + NADPH + H(+) => sn-glycerol 3-phosphate + NADP(+) [RHEA:11096]
  Location: Cytoplasm
  Evidence for the pathway: by sequence model

Pathway: glycerophospholipid metabolism (membrane lipid metabolism) in Francisella philomiragia subsp. philomiragia (strain ATCC 25017 / CCUG 19701 / FSC 153 / O#319-036).
